PRKAB1
Type: protein
Organism: Homo sapiens
Identifier: Q9Y478
Protein name: 5'-AMP-activated protein kinase subunit beta-1

Targets:
PRKAB1 is a component of AMPK (complex). PMID 16054041
PRKAB1 up-regulates NOS3 by phosphorylation at Ser1177; acting in AMPK. PMID 11729179
PRKAB1 up-regulates ULK1 by phosphorylation; acting in AMPK. PMID 21460634
PRKAB1 destabilizes PROX1 by phosphorylation at Ser79. PMID 36433955
PRKAB1 down-regulates RPTOR by phosphorylation; acting in AMPK; target in mTORC1. PMID 21460634
PRKAB1 down-regulates the activity of STIM1 by phosphorylation at Ser257. PMID 31381180